Flurazepam
Danio rerio, Comparative Toxicogenomics Database, MeSH D005479

Interactions in context:
- Flurazepam binds to and affects the activity of GABRA1 protein (PMID 17496723)
